Organism: Homo sapiens

Regulation collected from pathway and interaction resources:
PDK4 ([Pyruvate dehydrogenase (acetyl-transferring)] kinase isozyme 4, mitochondrial) inhibits [this gene product] [SIGNOR; PMID 20638986]
Signalling regulators without a cited paper, each inhibits [this gene product]: PRL [Wang]
AR (Androgen receptor) induces transcription of [this gene product] [ExTRI, HTRIdb, TRRUST, DoRothEA confidence D; PMID 18451096, 18497079, 24564736, 20610535]
HNF4A (Hepatocyte nuclear factor 4-alpha) induces transcription of [this gene product] [ExTRI, NTNU.Curated; PMID 23665043]
MAFA (Transcription factor MafA) induces transcription of [this gene product] [ExTRI, SIGNOR, TRRUST, DoRothEA confidence D; PMID 17149590]
PPARG (Peroxisome proliferator-activated receptor gamma) induces transcription of [this gene product] [ExTRI, NTNU.Curated, TFactS; PMID 15917242]
RXRA (Retinoic acid receptor RXR-alpha) induces transcription of [this gene product] [ExTRI, NTNU.Curated; PMID 15917242]
Binding partners, no direction known: [this gene product] [DIP, HINT, IntAct, Lit-BM-17; PMID 18297087, 34547241, 36283412]

Intercellular roles and location: intracellular, receptor

Target: PC
Identifier: P11498
Protein name: Pyruvate carboxylase, mitochondrial